prolyl-glycyl-prolyl-leucine
Rattus norvegicus, Comparative Toxicogenomics Database, MeSH C551701

Effects on cell and tissue processes:
- prolyl-glycyl-prolyl-leucine results in increased cholesterol homeostasis, in Blood (PMID 24640158)
- prolyl-glycyl-prolyl-leucine inhibits the reaction [Dietary Fats results in increased positive regulation of blood coagulation], in Blood (PMID 24640158)
